Candidate Homo sapiens genes, from OCR of the figure and alias matching: MYH3, PIGS, CDK2, CEBPA, FAS, LPL, HAL

Caption: Hypothesis schematic models illustrates that Myh3 regulates the development of porcine intramuscular preadipocytes through the p38 MAPK signaling pathway to affect IMF content. The left dashed box shows the correlation between SNPs of Myh3 and IMF traits of Beijing Black pigs (n = 413). The Myh3 gene promoted the development of intramuscular preadipocytes through inhibited the p38 MAPK signaling pathway, which led to the increase of IMF content in pigs (mechanism diagram on the right)
Paper: Mechanism of Myh3 gene regulation of intramuscular fat content in Beijing black pigs via the MAPK signaling pathway. Yunyan Luo, et al. BMC Genomics. 2025;26(NA). PMC12236007, F7
Pathway figure: Hypothesis schematic models illustrates that Myh3 regulates the development of porcine intramuscular preadipocytes through the p38 MAPK signaling pathway to affect IMF content
